Schematic diagram depicting the role of miR-27a in Mycobacterium avium subspecies paratuberculosis (MAP)-mediated signaling pathways in macrophage
MicroRNA 27a-3p Regulates Antimicrobial Responses of Murine Macrophages Infected by Mycobacterium avium subspecies paratuberculosis by Targeting Interleukin-10 and TGF-β-Activated Protein Kinase 1 Binding Protein 2. Tariq Hussain, et al. Front Immunol. 2017;8:1915. PMC5768609, F1

Schematic diagram depicting the role of miR-27a in Mycobacterium avium subspecies paratuberculosis (MAP)-mediated signaling pathways in macrophage. Mitogen-activated protein kinase (MAPK) pathway is triggered by toll-like receptors (TLRs), and TLR2/4 is more critical in signaling through various adopter proteins. A complex of protein integrations are involved in the downsignaling cascades consisting of TGF-β-activated protein kinase 1 (TAK1), TAK binding protein 1 (TAB 1), and TAB 2 or TAB 3. This interaction induces phosphorylation of TAK1, which results in the activation of the MAPK-p38 (mitogen-associated protein kinases). This leads to the activation and nuclear translocation of transcription factors, which play a critical role in the expression of pro-inflammatory and anti-inflammatory cytokines such as interleukin (IL)-10. MAP predominantly induces an immunosuppressive cytokine, IL-10, which subverts protective immune responses and promotes MAP growth and survival. MAP downregulates the expression of miR-27a, while miR27a inhibits the activation of the MAPK-p38 signaling pathway by targeting TAB 2. Furthermore, miR-27a negatively regulates the expression of IL-10 by directly targeting IL-10 mRNA at its 3′-UTR.

Possible Homo sapiens genes, matched automatically to the figure's text: TLR1, TLR2, TLR4, TAB2, TAB1, IL1B, TES
Possible Mus musculus genes, matched automatically to the figure's text: Tlr1, Tlr2, Tlr4, Tab2, Tab1, Tes
